MNXR166962: reaction in the MetaNetX namespace

Reaction: 2 reduced [adrenodoxin] + cholesterol + O2 = 2 oxidized [adrenodoxin] + (22R)-hydroxycholesterol + H2O
Not balanced or not checked.
Compounds:
- reduced [adrenodoxin] (MNXM1091352; rheaG:9998)
- cholesterol (MNXM726122; chebi:16113), C27H46O, charge 0, SMILES CC(C)CCC[C@@H](C)[C@H]1CC[C@H]2[C@@H]3CC=C4C[C@@H](O)CC[C@]4(C)[C@H]3CC[C@]12C
- O2 (MNXM735438; chebi:15379), O2, charge 0, SMILES O=O
- oxidized [adrenodoxin] (MNXM1091353; rheaG:9999)
- (22R)-hydroxycholesterol (MNXM90173; chebi:67237), C27H46O2, charge 0, SMILES CC(C)CC[C@@H](O)[C@@H](C)[C@H]1CC[C@H]2[C@@H]3CC=C4C[C@@H](O)CC[C@]4(C)[C@H]3CC[C@]12C
- H2O (WATER; mnx:WATER), H2O, charge 0, SMILES [H]O[H]

The same reaction in each source database:
- Rhea 34335: 2 reduced [adrenodoxin] + cholesterol + O2 + 2 H(+) = (22R)-hydroxycholesterol + 2 oxidized [adrenodoxin] + H2O
